MNXR175962: RXN-11202.c

Reaction: 24-alkyl sterol 2 (MNXM481837) = methanol (MNXM729799) + 26,27-dehydrozymosterol (MNXM8080)
Mass and charge balanced.
Compounds:
- 24-alkyl sterol 2 (MNXM481837; seedM:cpd23276), C28H46O2, charge 0, SMILES C=C(C)CC(O)CCC(C)C1CCC2C3=C(CCC21C)C1(C)CCC(O)CC1CC3
- methanol (MNXM729799; chebi:17790), CH4O, charge 0, SMILES [H]OC([H])([H])[H]
- 26,27-dehydrozymosterol (MNXM8080; chebi:136770), C27H42O, charge 0, SMILES C[C@H](CCC=C1CC1)[C@H]1CC[C@H]2C3=C(CC[C@]12C)[C@@]1(C)CC[C@H](O)C[C@@H]1CC3

The same reaction in each source database:
- ModelSEED rxn21491 (RXN-11202.c): Methanol + 26,27-dehydrozymosterol = 24-alkyl sterol 2
